Regulation of T follicular helper cells by ICOS
Regulation of T follicular helper cells by ICOS. Andreas Hutloff. Oncotarget. 2015 Sep 8;6(26):21785-21786. PMC4673119, F1

. Signaling pathway for ICOS costimulation in TFH cells.

Possible Homo sapiens genes, matched automatically to the figure's text: ICOS, FOXO1, S1PR1, SELL, SELPLG, CCR7, TBX21
